Possible Homo sapiens genes, matched automatically to the figure's text: IGKV2D-19, MICF, MICC, DPYD, ATP8A2, XS, WDTC1

Caption: Microcin-PDI regulation model. The proposed regulatory mechanism of mcpM through the AI-2 uptake pathway (modified from Li et al., ). The AI-2 molecule produced by LuxS is actively transported into the cell by LsrACBD where it is phosphorylated by LsrK. The phosphorylated AI-2 interacts with LsrR and the signal is transduced via LsrR through (1) an unknown mechanism (?) that influences the two component system, EnvZ/OmpR (modified from Delihas and Forst, ; Blain et al., ) and induces expression of sRNA micC and/or micF that subsequently bind mcpM mRNA to inhibit translation, or (2) via an alternative pathway (?) that regulates transcription of micF and/or micC.
Paper: Autoinducer-2 Quorum Sensing Contributes to Regulation of Microcin PDI in Escherichia coli. Shao-Yeh Lu, et al. Front Microbiol. 2017;8:2570. PMC5743794, F7
Pathway figure: Microcin-PDI regulation model
